cardiac ventricle development enabled by myh7, myh7l (D.rerio)
GO-CAM causal activity model. Organism: Danio rerio.

Activities:
1. activity of myh7 [genetic interaction: PMID 35463789]
   is causally upstream of or within cardiac ventricle development [genetic interaction: PMID 35463789]

2. activity of myh7l [genetic interaction: PMID 35463789]
   is causally upstream of or within cardiac ventricle development [genetic interaction: PMID 35463789]

Gene products: myh7, myh7l